Cytochrome c oxidase subunit 6C (gene COX6C, UniProt P09669, HMDBP03291, locus 8q22.2); also called Cytochrome c oxidase polypeptide VIc

Organism: Homo sapiens
Type: enzyme
Location: Mitochondrion inner membrane
General function: Involved in cytochrome-c oxidase activity
Specific function: This protein is one of the nuclear-coded polypeptide chains of cytochrome c oxidase, the terminal oxidase in mitochondrial electron transport
Domains: COX6C (PF02937)

Associated metabolites:
Oxygen; Water; Cholic acid (PMID 10592235)

Gene Ontology:
Function: heme-copper terminal oxidase activity; cytochrome-c oxidase activity; oxidoreductase activity; catalytic activity

References:
PMID 14702039, PMID 15489334, PMID 19892738, PMID 10072584, PMID 2849755